CSRNP1 (cysteine-serine-rich nuclear protein 1)
Signalling relations curated in SPIKE. Organism: Homo sapiens.

- Upstream: MYC inhibits (-) CSRNP1 by transcription regulation. MYC putative target genes [Zeller 2006, PMID 17093053]